Reaction: 5'-deoxy-5-fluorouridine:phosphate deoxy-alpha-D-ribosyltransferase
KEGG reaction R08222

## Equation
5'-Deoxy-5-fluorouridine + Orthophosphate <=> 5-FU + 5-Deoxyribose-1-phosphate

## Compounds
- Orthophosphate (C00009, H3PO4)
- 5-FU (C07649, C4H3FN2O2)
- 5'-Deoxy-5-fluorouridine (C12739, C9H11FN2O5)
- 5-Deoxyribose-1-phosphate (C16637, C5H11O7P)

## Substrate-product pairs
- 5-FU / 5'-Deoxy-5-fluorouridine (RC00063)

## Pathways
- Drug metabolism - other enzymes (map00983)

## Enzymes
- 2.4.2.24 1,4-beta-D-xylan synthase (EC 2.4.2.4)

## Orthologs
- thymidine phosphorylase (deoA, TYMP, K00758): human TYMP; E. coli deoA
